Organism: Homo sapiens
Source: OmniPath curated transcription factor targets

Targets, with the resources that list them (18):
- BABAM2 (BRISC and BRCA1 A complex member 2): CollecTRI, DoRothEA, TRRUST; PMID 22159226
- CCNA2 (cyclin A2): CollecTRI, DoRothEA, TRRUST; PMID 12842839
- CDKN1A (cyclin dependent kinase inhibitor 1A): CollecTRI, DoRothEA, ExTRI, HTRI, HTRIdb, NTNU.Curated; PMID 19584258
- CDKN1B (cyclin dependent kinase inhibitor 1B): CollecTRI, DoRothEA, GEREDB, TRRUST; PMID 12234960, 12624637, 12842839
- CPN2 (carboxypeptidase N subunit 2): KEGG
- CYP11A1 (cytochrome P450 family 11 subfamily A member 1): CollecTRI, DoRothEA, GEREDB, TRRUST; PMID 20083153
- CYP17A1 (cytochrome P450 family 17 subfamily A member 1): CollecTRI, DoRothEA, ExTRI, KEGG, TRRUST; PMID 15024051, 20083153, 20472563
- E2F1 (E2F transcription factor 1): CollecTRI, DoRothEA, ExTRI, FANTOM4, HOCOMOCO, NTNU.Curated, TFactS, TRRUST; PMID 12947120, 24706823
- FASLG (Fas ligand): CollecTRI, DoRothEA, GEREDB, TRRUST; PMID 10745271, 11700033, 14563113, 8811058
- HSD3B2 (hydroxy-delta-5-steroid dehydrogenase, 3 beta- and steroid delta-isomerase 2): CollecTRI, DoRothEA, ExTRI, GEREDB, JASPAR, SIGNOR, TRRUST; PMID 15208301, 15498889, 15615861, 15666793, 19022561, 20083153, 23874725
- MDM2 (MDM2 proto-oncogene): CollecTRI, DoRothEA, ExTRI, GEREDB, JASPAR, TRRUST; PMID 15385570, 17139261
- MMP2 (matrix metallopeptidase 2): CollecTRI, DoRothEA, TRRUST; PMID 22551568
- NCEH1 (neutral cholesterol ester hydrolase 1): KEGG
- RNF7 (ring finger protein 7): CollecTRI, DoRothEA, TRRUST; PMID 22159226
- SERPINE1 (serpin family E member 1): CollecTRI, DoRothEA, ExTRI, HOCOMOCO, NTNU.Curated, TRRUST; PMID 12506026
- STAR (steroidogenic acute regulatory protein): CollecTRI, DoRothEA, ExTRI, KEGG, TRRUST; PMID 18596066, 18599618, 19022561, 20083153, 23183170
- TIMP2 (TIMP metallopeptidase inhibitor 2): CollecTRI, DoRothEA, TRRUST; PMID 22551568
- TNF (tumor necrosis factor): CollecTRI, DoRothEA, ExTRI, TRRUST; PMID 12506026, 15024051, 19213954

Transcription factor: NR4A1 (nuclear receptor subfamily 4 group A member 1)
